Compound: beta-Citronellol
KEGG compound C09849
Also called: (R)-(+)-Citronellol

## Properties
- Formula: C10H20O
- Exact mass: 156.1514
- Mol weight: 156.26

## Reactions
- beta-Citronellol + NADP+ <=> (R)-(+)-Citronellal + NADPH + H+ (R08084, EC 1.1.1.183)
- Geranyl diphosphate <=> beta-Citronellol (R08397)
- beta-Citronellol + NAD+ <=> (R)-(+)-Citronellal + NADH + H+ (R10125, EC 1.1.1.-)

## Pathways
- Pinene, camphor and geraniol degradation (map00907)
- Biosynthesis of terpenoids and steroids (map01062)
- Biosynthesis of secondary metabolites (map01110)
- Microbial metabolism in diverse environments (map01120)

## Classification
- Lipids > PR  Prenol lipids > PR01 Isoprenoids > PR0102 C10 isoprenoids (monoterpenes) > PR010201 Acyclic monoterpenoids
- Phytochemical compounds > Terpenoids > Monoterpenoids (C10) > Linear monoterpenes

## Cross-references
- CAS: 106-22-9 1117-61-9
- PubChem: 12036
- ChEBI: 10360
- LIPIDMAPS: LMPR0102010008
- KNApSAcK: C00000844 C00003038
- PDB-CCD: ODM[PDBj]
- NIKKAJI: J3.238G J67.959C
